Unsulfurated-Sulfur-Acceptors (cpd28307) in ModelSEED biochemistry

formula R, charge 0; SMILES *

Synonyms: an unsulfurated [sulfur acceptor]; an unsulfurated [sulfur carrier]; an unsulfurated [sulfur donor]

MetaCyc Unsulfurated-Sulfur-Acceptors

Formed in:
- 2 S-Adenosyl-L-methionine [inside] + L-Cysteine [outside] + Dethiobiotin [inside] + Sulfurated-Sulfur-Acceptors [inside] <=> L-Alanine [outside] + 2 L-Methionine [inside] + BIOT [inside] + 2 5'-Deoxyadenosine [inside] + Unsulfurated-Sulfur-Acceptors [inside] (rxn17732, EC 2.8.1.6)
- 2 S-Adenosyl-L-methionine + N-6-isopentyl adenosine-37 tRNA + Sulfurated-Sulfur-Acceptors <=> S-Adenosyl-homocysteine + L-Methionine + H+ + 5'-Deoxyadenosine + 2-methylthio-N-6-isopentyl adenosine-37 tRNA + Unsulfurated-Sulfur-Acceptors (rxn26095, EC 2.8.1.-)
- HCN + Sulfurated-Sulfur-Acceptors <=> 2 H+ + Thiocyanate + Unsulfurated-Sulfur-Acceptors (rxn26377, EC 2.8.1.-)
- Dethiobiotin + Sulfurated-Sulfur-Acceptors <=> H+ + 9-mercaptodesthiobiotin + Unsulfurated-Sulfur-Acceptors (rxn28314, EC 2.8.1.6)
- 2 S-Adenosyl-L-methionine + Octanoylated-Gcv-H + 2 Reduced-2Fe-2S-Ferredoxins + 2 Sulfurated-Sulfur-Acceptors <=> 2 L-Methionine + 2 H+ + 2 5'-Deoxyadenosine + 2 Oxidized-2Fe-2S-Ferredoxins + PROTEIN-LIPOYLLYSINE + 2 Unsulfurated-Sulfur-Acceptors (rxn41513, EC 2.8.1.8)
- 2 S-Adenosyl-L-methionine + 2 Reduced-2Fe-2S-Ferredoxins + 2 Sulfurated-Sulfur-Acceptors + a-pyruvate-dehydrogenase-E2-protein-Nsup <=> 2 L-Methionine + 2 H+ + 2 5'-Deoxyadenosine + 2 Oxidized-2Fe-2S-Ferredoxins + Pyruvate-dehydrogenase-lipoate + 2 Unsulfurated-Sulfur-Acceptors (rxn42726)
- S-Adenosyl-L-methionine + Dethiobiotin + 2 Reduced-2Fe-2S-Ferredoxins + Sulfurated-Sulfur-Acceptors <=> L-Methionine + 5'-Deoxyadenosine + 9-mercaptodesthiobiotin + 2 Oxidized-2Fe-2S-Ferredoxins + Unsulfurated-Sulfur-Acceptors (rxn42847)
- 2 S-Adenosyl-L-methionine + 2 Reduced-2Fe-2S-Ferredoxins + 2 Sulfurated-Sulfur-Acceptors + a-2-oxoglutarate-dehydrogenase-E2-protei <=> 2 L-Methionine + 2 H+ + 2 5'-Deoxyadenosine + 2 Oxidized-2Fe-2S-Ferredoxins + Oxo-glutarate-dehydrogenase-lipoyl + 2 Unsulfurated-Sulfur-Acceptors (rxn43697)
- 2 S-Adenosyl-L-methionine + Donor-H2 + Protein-L-Aspartates + Sulfurated-Sulfur-Acceptors <=> S-Adenosyl-homocysteine + L-Methionine + 2 H+ + 5'-Deoxyadenosine + Acceptor + Unsulfurated-Sulfur-Acceptors + Ribosomal-protein-S12-3-methylthio-Asp89 (rxn43933, EC 2.8.4.4)
- 2 S-Adenosyl-L-methionine + Donor-H2 + Sulfurated-Sulfur-Acceptors + N6-L-threonylcarbamoyladenine37-tRNAs <=> S-Adenosyl-homocysteine + L-Methionine + 2 H+ + 5'-Deoxyadenosine + Acceptor + Unsulfurated-Sulfur-Acceptors + 2-MT-N6-L-THR-carbamoyladenine37-tRNAs (rxn44273, EC 2.8.4.5)
- 2 S-Adenosyl-L-methionine + H+ + Reduced-ferredoxins + Sulfurated-Sulfur-Acceptors + NifB-with-K-cluster <=> S-Adenosyl-homocysteine + L-Methionine + 5'-Deoxyadenosine + Oxidized-ferredoxins + Unsulfurated-Sulfur-Acceptors + NifB-with-L-cluster (rxn45743)
- 2 S-Adenosyl-L-methionine + Donor-H2 + N-6-isopentyl adenosine-37 tRNA + Sulfurated-Sulfur-Acceptors <=> S-Adenosyl-homocysteine + L-Methionine + 2 H+ + 5'-Deoxyadenosine + Acceptor + ms2i6A + Unsulfurated-Sulfur-Acceptors (rxn45948, EC 2.8.4.3)
- 2 S-Adenosyl-L-methionine + Dethiobiotin + 2 Reduced-2Fe-2S-Ferredoxins + Sulfurated-Sulfur-Acceptors <=> 2 L-Methionine + H+ + BIOT + 2 5'-Deoxyadenosine + 2 Oxidized-2Fe-2S-Ferredoxins + Unsulfurated-Sulfur-Acceptors (rxn46205, EC 2.8.1.6)
- Adenylated-ThiS-Proteins + Donor-H2 + Sulfurated-Sulfur-Acceptors <=> AMP + H+ + Acceptor + Thiocarboxyadenylated-ThiS-Proteins + Unsulfurated-Sulfur-Acceptors (rxn46530)
- S-Adenosyl-L-methionine + Donor-H2 + N-6-isopentyl adenosine-37 tRNA + Sulfurated-Sulfur-Acceptors <=> L-Methionine + H+ + 5'-Deoxyadenosine + Acceptor + Unsulfurated-Sulfur-Acceptors + 2-sulfanyl-N6-dimethylallyladenosine37 in tRNA (rxn47743)
- ATP + Donor-H2 + Sulfurated-Sulfur-Acceptors + Thi-S <=> PPi + AMP + Acceptor + Thiocarboxyadenylated-ThiS-Proteins + Unsulfurated-Sulfur-Acceptors (rxn48023)
- 2 S-Adenosyl-L-methionine + H+ + Oxidized-ferredoxins + Sulfurated-Sulfur-Acceptors + NifB-with-K-cluster <=> S-Adenosyl-homocysteine + L-Methionine + 5'-Deoxyadenosine + Reduced-ferredoxins + Unsulfurated-Sulfur-Acceptors + NifB-with-L-cluster (rxn57196)
- Donor-H2 + Sulfurated-Sulfur-Acceptors + a carboxy-adenylated [sulfur-carrier protein with a C-terminal Gly-Gly] <=> AMP + H+ + Acceptor + Unsulfurated-Sulfur-Acceptors + a thiocarboxylated [sulfur-carrier protein with a C-terminal Gly-Gly] (rxn57389)
Consumed in:
- C15812 + Unsulfurated-Sulfur-Acceptors <=> L-Cysteine-Desulfurases + Sulfurated-Sulfur-Acceptors (rxn42862)
- H+ + L-Cysteine + Unsulfurated-Sulfur-Acceptors <=> L-Alanine + Sulfurated-Sulfur-Acceptors (rxn45384, EC 2.8.1.7)